Causal activity model. Organism: Saccharomyces cerevisiae S288C.

1. phosphoprotein phosphatase activity, enabled by CDC14 [direct assay: PMID 17173039, PMID 24319056, PMID 24954044, PMID 9295359]
   part of: negative regulation of transcription by RNA polymerase I [PMID 19158678]

Gene products: CDC14

Model: CDC14 inhibits RNA pol I